FCY22 (SGD:S000002958)
GO-CAM causal activity model. Organism: Saccharomyces cerevisiae S288C.

Annotated activities:
- FCY22 acts in purine-containing compound transmembrane transport [sequence alignment: PMID 16845689]
- FCY22 acts in cytosine transport [mutant phenotype: PMID 16845689]
- FCY22 has nucleobase transmembrane transporter activity [mutant phenotype: PMID 16845689]
Other statements:
- FCY22 (located in cell periphery) [high throughput direct assay: PMID 26928762]
- FCY22 (located in fungal-type vacuole) [high throughput direct assay: PMID 26928762]
- FCY22 (located in plasma membrane) [sequence alignment: PMID 16845689]